1,4-dihydroxy-2-naphthoate biosynthesis I (PWY-5837)

Organism: Pseudomonas aeruginosa PAO1
Source: PAMDB

Proteins
salicylate biosynthesis isochorismate synthase (pchA, PA4231)

Metabolites
Hydrogen ion; AMP; ATP; Water; coenzyme A; diphosphate; Carbon dioxide; pyruvate; alpha-Ketoglutarate; 2-succinylbenzoate; isochorismate; chorismate; 1,4-dihydroxy-2-naphthoate; 1,4-dihydroxy-2-naphthoyl-CoA; 4-(2'-carboxyphenyl)-4-oxobutyryl-CoA; 2-succinyl-5-enolpyruvyl-6-hydroxy-3-cyclohexene-1-carboxylate; (1R,6R)-6-hydroxy-2-succinylcyclohexa-2,4-diene-1-carboxylate